# 2,4-dihydroxyhept-2-enedioate succinate-semialdehyde-lyase (pyruvate-forming)
KEGG reaction R01647

[Equation]
Succinate semialdehyde + Pyruvate <=> 2,4-Dihydroxyhept-2-enedioate

[Compounds]
- Pyruvate (C00022, C3H4O3)
- Succinate semialdehyde (C00232, C4H6O3)
- 2,4-Dihydroxyhept-2-enedioate (C06201, C7H10O6)

[Substrate-product pairs]
- Succinate semialdehyde / 2,4-Dihydroxyhept-2-enedioate (RC00574)
- Pyruvate / 2,4-Dihydroxyhept-2-enedioate (RC03057)

[Pathways]
- Tyrosine metabolism (map00350)
- Metabolic pathways (map01100)
- Microbial metabolism in diverse environments (map01120)

[Enzymes]
- 4-hydroxy-2-oxoheptanedioate aldolase (EC 4.1.2.52)

[Orthologs]
- 4-hydroxy-2-oxoheptanedioate aldolase (hpaI, hpcH, K02510)

[Cross-references]
- RHEA: 25791
